L-isoleucine biosynthesis in Blastobotrys adeninivorans (Yeast) (Arxula adeninivorans)

Class: Amino-acid biosynthesis

Sub-pathway: 2-oxobutanoate from L-threonine
Step 1 of 1: Threonine dehydratase, mitochondrial, gene ILV1, UniProt O42615, EC 4.3.1.19
  L-threonine = 2-oxobutanoate + NH4(+) [RHEA:22108]
  Cofactors: pyridoxal 5'-phosphate
  Location: Mitochondrion
